Organism: Saccharomyces cerevisiae S288C

Components:
H/ACA box small nucleolar RNA (CHEBI:133336)
GAR1 (H/ACA ribonucleoprotein complex subunit GAR1, UniProt P28007), 1 copy
NHP2 (H/ACA ribonucleoprotein complex subunit NHP2, UniProt P32495)
CBF5 (H/ACA ribonucleoprotein complex subunit CBF5, UniProt P33322), 1 copy
NOP10 (H/ACA ribonucleoprotein complex subunit NOP10, UniProt Q6Q547), 1 copy

EC: 5.4.99
Rhea reactions: RHEA:51124, RHEA:47036, RHEA 56644
PDB structures: 3u28
Evidence: physical interaction evidence used in manual assertion (ECO:0000353); intact:EBI-12521293

Complex: Box H/ACA ribonucleoprotein complex
Complex Portal accession: CPX-737

Pseudouridine synthesis complex that converts uridine into pseudouridine at numerous specific sites within ribosomal RNAs (rRNAs) and spliceosomal small nuclear RNAs (snRNAs), isomerizing the uridine such that the ribose is subsequently attached to C5, instead of the normal N1. Pseudouridine residues may serve to stabilize the conformation of rRNAs.

Properties: Eukaryotic H/ACA RNAs contain a 5' hairpin followed by a single-stranded H box (ANANNA, where N is any nucleotide), and a 3' hairpin followed by a related ACA box. Each functional hairpin contains a large internal loop, called the pseudouridylation pocket, which is able to form a bipartite RNA duplex around the target uridine in substrates, hence determining the modification specificity.

Gene Ontology: box H/ACA snoRNP complex (GO:0031429); snoRNA guided rRNA pseudouridine synthesis (GO:0000454); pseudouridine synthase activity (GO:0009982)